One subsystem of OptFlux repository model iLB1027, a genome-scale metabolic model of an organism that the file does not name: 39 reactions and 10 genes.
The model file names no subsystems; reactions are grouped by the subsystem or pathway that their identifiers have in BiGG, VMH, KEGG or MetaCyc, so a group may be only a fragment of its pathway.

- CTP [cytoplasm] → CTP [mitochondrion]. CTP transport from cytosol to the mitochondria, no gene assigned.
- L-Galactono-1,4-lactone [cytoplasm] ⇌ L-Galactono-1,4-lactone [mitochondrion]. L-galactono-1,4-lactone transport between mito and cytosol, no gene assigned.
- 4a-Hydroxytetrahydrobiopterin [cytoplasm] → 4a-Hydroxytetrahydrobiopterin [mitochondrion]. 4a-hydroxytetrahydrobiopterin transport from cytosol to the mitochondria, no gene assigned.
- ADP [cytoplasm] → ADP [mitochondrion]. ADP/ATP antiport, mitochondria step 1, encoded by G_307096.
- Ethanolamine [mitochondrion] ⇌ Ethanolamine [cytoplasm]. ethanolamine transport to cytoplasm from mito, no gene assigned.
- Phosphate [mitochondrion] + 6-Phospho-D-gluconate [cytoplasm] ⇌ 6-Phospho-D-gluconate [mitochondrion] + Phosphate [cytoplasm]. 6-Phosphogluconate: Pi antiporter, no gene assigned.
- 5-Methylthio-D-ribose [cytoplasm] ⇌ 5-Methylthio-D-ribose [mitochondrion]. 5-methylthio-d-ribose transport between mito and cytosol, no gene assigned.
- Heme O [cytoplasm] → Heme O [mitochondrion]. Heme O transport from cytosol to the mitochondria, no gene assigned.
- Geranyl diphosphate [cytoplasm] ⇌ Geranyl diphosphate [mitochondrion]. Geranyl diphosphate transport to mitochondria from cytosol, no gene assigned.
- Heptanal [mitochondrion] → Heptanal [cytoplasm]. Heptanal transport out of mitochondria into the cytosol, no gene assigned.
- N6,N6,N6-Trimethyl-L-lysine [cytoplasm] ⇌ N6,N6,N6-Trimethyl-L-lysine [mitochondrion]. Trimethyl lysine transport (Cytosol to mitochondria), no gene assigned.
- L-Aspartate 4-semialdehyde [cytoplasm] → L-Aspartate 4-semialdehyde [mitochondrion]. Aspartate semialdehyde transport, mitochondria, no gene assigned.
- L-Cysteine [mitochondrion] + H+ [mitochondrion] ⇌ H+ [cytoplasm] + L-Cysteine [cytoplasm]. Amino acid transporter (Cys-L), mitochondrial, encoded by G_307217 or G_305002.
- heptanoyl-l-carnitine [cytoplasm] + L-Carnitine [mitochondrion] → L-Carnitine [cytoplasm] + Heptanoyl-l-carnitine [mitochondrion]. Heptanoyl-l-carnitine:carnitine antiport (Cytosol to mitochondria), no gene assigned.
- Cyanate [mitochondrion] ⇌ Cyanate [cytoplasm]. Cyanate transport, mitochondria, no gene assigned.
- Dephospho-CoA [mitochondrion] → Dephospho-CoA [cytoplasm]. COA/Dephospho-CoA antiport: mitochondria and cytosol, encoded by G_303138.
- AMP [cytoplasm] ⇌ AMP [mitochondrion]. AMP transport, mitochondria, no gene assigned.
- FAD, oxidized [cytoplasm] + ADP [mitochondrion] → ADP [cytoplasm] + FAD, oxidized [mitochondrion]. FAD transport to mitochondria from the cytosol, encoded by G_309083.
- D-Lactate [mitochondrion] ⇌ D-Lactate [cytoplasm]. D-Lactate transport, mitochondria, no gene assigned.
- Sulfate [cytoplasm] + 2 H+ [cytoplasm] ⇌ Sulfate [mitochondrion] + 2 H+ [mitochondrion]. Sulfate transport, mitochondria, no gene assigned.
- myo-Inositol [mitochondrion] → myo-Inositol [cytoplasm]. myo-Inositol transport from mitochondria to the cytosol, no gene assigned.
- Sulfite [cytoplasm] ⇌ Sulfite [mitochondrion]. SO3 transport, mitochondria, no gene assigned.
- 1D-myo-Inositol 3-phosphate [cytoplasm] → 1D-myo-Inositol 3-phosphate [mitochondrion]. 1D-myo-Inositol 3-phosphate transport from the cytosol to the mitochondria, no gene assigned.
- ATP [mitochondrion] → ATP [cytoplasm]. ADP/ATP antiport, mitochondria, step 2, encoded by G_307096.
- Carbamoyl phosphate [cytoplasm] ⇌ Carbamoyl phosphate [mitochondrion]. Carbamoyl phosphate transport via diffusion, mitochondria, no gene assigned.
- Phosphate [mitochondrion] + 2-Phospho-D-glycerate [cytoplasm] ⇌ Phosphate [cytoplasm] + 2-Phospho-D-glycerate [mitochondrion]. Phosphoglycerate: Pi antiporter, mitochondria, encoded by G_303313.
- Ornithine [cytoplasm] → Ornithine [mitochondrion]. Ornithine transport out of cytosol into the mitochondria, encoded by G_311517.
- (2E)-hexadecenoyl-l-carnitine [cytoplasm] + L-Carnitine [mitochondrion] → (2E)-hexadecenoyl-l-carnitine [mitochondrion] + L-Carnitine [cytoplasm]. (E)-hexadeca-2-enoyl-l-carnitine:carnitine antiport (Cytosol to mitochondria), no gene assigned.
- Biotin [mitochondrion] → Biotin [cytoplasm]. Biotin transport from the mitochondria to the cytosol, no gene assigned.
- L-Ascorbate [cytoplasm] ⇌ L-Ascorbate [mitochondrion]. Ascorbate transport between mito and cytosol, no gene assigned.
- Choline phosphate [mitochondrion] ⇌ Choline phosphate [cytoplasm]. phosphocholine transport to mito from cytoplasm, no gene assigned.
- Phosphate [mitochondrion] + D-Glyceraldehyde 3-phosphate [cytoplasm] ⇌ D-Glyceraldehyde 3-phosphate [mitochondrion] + Phosphate [cytoplasm]. Triose Phosphate: Pi antiporter, mitochondria, encoded by G_303313.
- Hydrogen sulfide [cytoplasm] → Hydrogen sulfide [mitochondrion]. Hydrogen sulfide diffusion between the cytosol and mitochondria, no gene assigned.
- Tetrahydrobiopterin [cytoplasm] ⇌ Tetrahydrobiopterin [mitochondrion]. THBP transport, mitochondria, no gene assigned.
- L-Asparagine [mitochondrion] + Sodium cation [mitochondrion] ⇌ L-Asparagine [cytoplasm] + Sodium cation [cytoplasm]. Asparagine:Na+ symporter, mitochondrial, encoded by G_305039.
- L-Valine [mitochondrion] + Sodium cation [mitochondrion] ⇌ Sodium cation [cytoplasm] + L-Valine [cytoplasm]. Amino acid transporter (Val-L), mitochondrial, encoded by G_310877.
- Bicarbonate [cytoplasm] + Sodium cation [cytoplasm] → Bicarbonate [mitochondrion] + Sodium cation [mitochondrion]. Na/HCO3 transport, mitochondria, encoded by G_304855.
- L-Isoleucine [mitochondrion] + Sodium cation [mitochondrion] ⇌ Sodium cation [cytoplasm] + L-Isoleucine [cytoplasm]. Amino acid transporter (Ile-L), mitochondrial, encoded by G_307217 or G_305002.
- Sodium cation [mitochondrion] + L-Leucine [mitochondrion] ⇌ Sodium cation [cytoplasm] + L-Leucine [cytoplasm]. Amino acid transporter (Leu-L), mitochondrial, encoded by G_307217 or G_305002.

Subsystem: Transport, mitochondria